SynGO synapse annotation of Ngdn
GO-CAM causal activity model. Organism: Rattus norvegicus.
Rationale: [Fig.2: "Gld2 regulates basal and NMDA-induced dendritic poly(A)" - "NMDA treatment (100 nM, 30 seconds) increased dendritic oligo(dT) FISH intensity by 55% in distal regions as compared to control (Figure 2B), which was abrogated by the NMDAR antagonist APV (data not shown). NMDA did not affect dendritic αCaMKII mRNA levels (Figure 2B,S2B), indicating negligible transcript transport to distal dendrites during the brief stimulation. To determine if dendritic polyadenylation was sensitive to Gld2, neurons were transduced with lentiviruses expressing Gld2 shRNA or a control (Figure S5). Depletion of Gld2 reduced dendritic oligo(dT) FISH signals relative to controls (Figure 2C,D), indicating that this enzyme regulates dendritic polyadenylation."] [Fig.4: "Identification of mRNAs whose polyadenylation is controlled by Gld2" - "The data presented above imply that Gld2 controls dendritic polyadenylation and translation of specific mRNAs. To identify them, RNA was extracted from hippocampal neurons transduced with Gld2 shRNA-expressing or control lentivirus...Twenty-seven of these mRNAs have been implicated in synaptic plasticity and/or nervous system disorders; five were selected and the microarray data were validated by qRTPCR (Figure 4C). HuD (RNA binding protein) and Neto2 (kainate receptor modulator) mRNAs were reduced in the total and poly(A) RNA fractions following Gld2 knockdown, suggesting that they became unstable or their transcription was indirectly reduced upon Gld2 depletion. NR2A (NMDAR subunit) and Ago3 (Piwi protein) mRNAs were reduced only in the poly(A) RNA fraction, suggesting that their poly(A) tails were shortened by Gld2 depletion without affecting stability..."] Fig.5: "Bidirectional control of NR2A protein expression by Gld2 and Ngd" - "Upon Gld2 knockdown in hippocampal neurons, HuD and NR2A protein levels decreased by 27% and 31%, respectively (neither tubulin nor HuR was significantly affected) (Figure 5A). Conversely, depletion of Ngd, a translational repressor that inhibits eIF4F assembly (Jung et al. 2006), resulted in a 40% increase in NR2A (HuD was not measured; note that although tubulin was unaffected, the NMDAR subunit NR1 increased by ~20%) (Figure 5B). To determine if this regulation occurs in dendrites, we performed immunocytochemistry for NR2A following depletion of Gld2 or Ngd. While NR1 signal was not significantly altered, depletion of Gld2 reduced dendritic NR2A by ~20% and depletion of Ngd increased it by 30% (Figure 5C,D)." [Fig.6: "NMDA induces Gld2-dependent polyadenylation and translation of NR2A mRNA"] [Fig.7: "shRNA-mediated knockdown of Gld2 and Ngd impair LTP at medial perforant pathway to DG granule cell synapses"]. Experimental description: - "Rat hippocampal neuron cultures were prepared as described"
Gene products: Ngdn

Annotated activities:
1. activity of Ngdn [RNAi, cell fractionation, cell-based assay, confocal microscopy, qualitative western immunoblotting: PMID 22727665]
   part of: regulation of translation at postsynapse (occurs in glutamatergic synapse (part of hippocampal formation)) [PMID 22727665]